illudin M
organism not stated, Comparative Toxicogenomics Database, MeSH C052673

Effects on cell and tissue processes:
- illudin M results in decreased DNA biosynthetic process (PMID 21848340)
- illudin M results in decreased negative regulation of mitotic cell cycle (PMID 21848340)
